Automatic matches of the figure's words to Homo sapiens gene names (unchecked): ALG2, DPM2, ALG3, MNS1, WBP1, RFT1, SELL, CHIA, GAS1, USO1, ERG28, SEC63, SRP72

Caption: Model of the secretory pathway under different ER stress conditions (t-PA secretion, tunicamycin and DTT) together with examples of genes that are transcriptionally induced or repressed. The A. niger gene designation is provided where previously known or, otherwise, the S. cerevisiae gene name is provided. Red, genes up-regulated by 3 conditions; orange, genes up-regulated by 2 conditions; yellow, genes up-regulated by 1 condition; light blue, genes down-regulated by 1 condition; blue, genes down-regulated by 2 conditions. N, nucleus; ER, endoplasmic reticulum; E, endosome; V, vacuole; G, Golgi. ERAD is ER-associated degradation.
Paper: Genomic analysis of the secretion stress response in the enzyme-producing cell factory Aspergillus niger. Thomas Guillemette, et al. BMC Genomics. 2007;8:158-158. PMC1894978, F5
Pathway figure: The secretory pathway under different ER stress conditions (t-PA secretion, tunicamycin and DTT) together with examples of genes that are transcriptionally induced or repressed
